The Putative 7/8 TMS Porter (P7/8P) Family (TC 9.B.108)
=======================================================

Transporter Classification Database family. Class 9: Incompletely Characterized Transport Systems; subclass 9.B: Putative transport proteins.

Memberes of the P7/8P family usually exhibit 7 or 8 TMS and have lengths of 200 - 260 aas. Functional data are currently lacking. However, one family member, 9.B.108.1.4, gives a score of e-6 with 9.B.2.1.7, a putative CAAX2 protease with residues 25 - 207 (TMSs 1-6 or 7 (TMS 7 is very small) of the former protein aligning with residues 27 - 206 (TMSs 1-6) of the latter. Interestingly, only TMSs 7 - 11 in 9.B.2.1.7 align with other members of the CAAX2 family, and the N-terminal 6 TMSs of 9.B.2.1.7 align with TMSs 1-6 in three members of the MFS (2.A.1.2.5, 1.81 and 21.4). This suggests that 9.B.2.1.7 is a hybrid protein. Thus, the N-terminal 6 TMSs of 9.B.2.1.7 and P7/8P family members may be derived from the basic 6 TMS repeat unit of MFS porters.